Organism: Desulfovibrio desulfuricans subsp. desulfuricans str. ATCC 27774
Source: RegPrecise 3
Regulator type: Transcription factor
Size: 8 genes in 2 operons
Method: comparative genomics reconstruction; positions are relative to the first gene's start codon

Regulated operons:
Operon Ddes_0614-Ddes_0615-Ddes_0616-Ddes_0617-Ddes_0618-Ddes_0619
  Sites: GTCATGTTTTTATGAA at -248 (score 5.3); GTCATATTTTTATGAA at -228 (score 5.5); GTGATGTTTTTCTCAA at -194 (score 4.7)
  Ddes_0614: Functional role page for Cytochrome c-type protein TorY
  Ddes_0615: hypothetical protein
  Ddes_0616: nitrate reductase
  Ddes_0617: hypothetical protein
  Ddes_0618: MauM/NapG family ferredoxin-type protein
  Ddes_0619: Polyferredoxin NapH (periplasmic nitrate reductase)
Operon nrfH-nrfA
  Sites: GTCATAATTTTCTGAA at -315 (score 5.7); GTCATGTTTATCTGAA at -295 (score 5.5)
  nrfH (Ddes_0082): Cytochrome c nitrite reductase, small subunit NrfH
  nrfA (Ddes_0081): Cytochrome c nitrite reductase, catalytic subunit NrfA

Regulon: DVU0621 regulon
Biological process: Nitrate and nitrite respiration
Effector: Nitrite
Regulator family: Fis
Regulator locus tag: Ddes_0084
Regulog: DVU0621 - Desulfovibrionales
